# ScrR regulon

Organism: Burkholderia cepacia AMMD
Source: RegPrecise 3
Regulator type: Transcription factor
Regulation mode: repressor
Size: 3 genes in 2 operons
Method: comparative genomics reconstruction; positions are relative to the first gene's start codon

Regulated operons:
Operon scrR
  Sites: TGTCCAAACCGGTTCGGATG at -117 (score 6.3); ATTTCAAACCGGTTTGGACG at -95 (score 6.3)
  scrR (Bamb_3699): Sucrose utilization transcriptional regulator ScrR, LacI family
Operon sacB-scrB
  Sites: CGTCCAAACCGGTTTGAAAT at -94 (score 6.3); CATCCGAACCGGTTTGGACA at -72 (score 6.3)
  sacB (Bamb_3698): Levansucrase (EC 2.4.1.10)
  scrB (Bamb_3697): Sucrose hydrolase (EC 3.2.1.26)

Biological process: Sucrose utilization
Effector: Sucrose
Regulator family: LacI
Regulator locus tag: Bamb_3699
Regulog: ScrR - Burkholderia
